Caption: miR-17-5p inhibitorial mechanism on the PI3K/AKT/mTOR pathway in PCa. A simplified illustration of the PI3K/AKT/mTOR pathway, and miR-17-5p upregulation through inhibition of the tumor suppressor PTEN.
Paper: High expression of miR-17-5p in tumor epithelium is a predictor for poor prognosis for prostate cancer patients. Maria Jenvin Stoen, et al. Sci Rep. 2021;11:13864. PMC8257715, F1
Pathway figure: High expression of miR-17-5p in tumor epithelium is a predictor for poor prognosis for prostate cancer patients
